Norsolorinic acid
KEGG compound C20452
Also called: Norsolorinate; 2-Hexanoyl-1,3,6,8-tetrahydroxy-9,10-anthraquinone

## Properties
  Formula: C20H18O7
  Exact mass: 370.1053
  Mol weight: 370.35

## Reactions
  Norsolorinic acid anthrone + Oxygen <=> Norsolorinic acid + H2O (R10224, EC 1.13.12.20)
  (1'S)-Averantin + NADP+ <=> Norsolorinic acid + NADPH + H+ (R10309, EC 1.1.1.349)

## Pathways
  Aflatoxin biosynthesis (map00254)
  Metabolic pathways (map01100)
  Biosynthesis of secondary metabolites (map01110)

## Modules
  Aflatoxin biosynthesis, malonyl-CoA => aflatoxin B1 (M00937)

## Cross-references
  CAS: 10254-99-6
  PubChem: 163312189
